Relations of Homo sapiens ZNF396 in Comparative Toxicogenomics Database, through Pathway Commons
This database curates links between chemicals and genes. Its gene-to-gene pairs are inferred by rule, often only because both genes are linked to the same chemical, so the cited papers may not show a direct effect.

ZNF396 has its expression controlled by NOG [PMID 27188386].
ZNF396 is affected by 2,2',4,4'-Tetrabromodiphenyl ether [PMID 19095052]; Delta(9)-tetrahydrocannabinol [PMID 29691375]; benzo[a]pyrene [PMID 27901495]; bisphenol A [PMID 31601247]; cisplatin [PMID 27594783]; dorsomorphin [PMID 27188386]; entinostat [PMID 27188386]; iron dichloride [PMID 35984750]; methylmercury chloride [PMID 28001369]; nickel atom [PMID 24768652, 25583101]; urethane [PMID 28818685]; valproic acid [PMID 23179753, 25979313, 27188386]; vorinostat [PMID 27188386].